A drug

Properties:
Formula: PO4. 3Na
Exact mass: 163.9227
Mol weight: 163.94

Efficacy:
Laxative

The drug described above: Sodium phosphate, tribasic (NF)
KEGG drug D09000

Classification:
Anatomical Therapeutic Chemical (ATC) classification > A ALIMENTARY TRACT AND METABOLISM > A06 DRUGS FOR CONSTIPATION > A06A DRUGS FOR CONSTIPATION > A06AD Osmotically acting laxatives > A06AD17 Sodium phosphate
Anatomical Therapeutic Chemical (ATC) classification > A ALIMENTARY TRACT AND METABOLISM > A06 DRUGS FOR CONSTIPATION > A06A DRUGS FOR CONSTIPATION > A06AG Enemas > A06AG01 Sodium phosphate
Anatomical Therapeutic Chemical (ATC) classification > B BLOOD AND BLOOD FORMING ORGANS > B05 BLOOD SUBSTITUTES AND PERFUSION SOLUTIONS > B05X I.V. SOLUTION ADDITIVES > B05XA Electrolyte solutions > B05XA09 Sodium phosphate
Anatomical Therapeutic Chemical (ATC) classification > V VARIOUS > V03 ALL OTHER THERAPEUTIC PRODUCTS > V03A ALL OTHER THERAPEUTIC PRODUCTS > V03AG Drugs for treatment of hypercalcemia > V03AG05 Sodium phosphate

Comment:
ATC code: A06AD17 A06AG01 B05XA09 V03AG05
Chemical structure group: DG00077

Cross-references:
CAS: 7601-54-9
PubChem: 96025683
LigandBox: D09000
NIKKAJI: J3.742G
